Organism: Mus musculus
Source: Phospho.ELM

Substrates and sites (1):
- Oprk1 (opioid receptor, kappa 1): S369 RVRNTVQDPASMRDVGGMNKP; PMID 14597630

Kinase or kinase group: GRK-3
